Data on one enzyme class from the literature (BRENDA) (part 3 of 6)
Reaction: ATP + L-aspartate + tRNAAsp = AMP + diphosphate + L-aspartyl-tRNAAsp

Ki:
- Microcystin C in vivo inhibition kinetics; Francisella tularensis [Metlitskaya 2006]
- 0.0000098 mM for 5'-O-[N-(L-aspartyl)sulfamoyl]adenosine; Homo sapiens [Messmer 2009]
- 0.000015 mM for 5'-O-[N-(L-aspartyl)sulfamoyl]adenosine; Escherichia coli [Messmer 2009]
- 0.000015 mM for 5'-O-[N-(L-aspartyl)sulfamoyl]adenosine (pH 7.5, 37°C); Escherichia coli [Bernier 2005]
- 0.000079 mM for 5'-O-[N-(L-aspartyl)sulfamoyl]adenosine (Homo sapiens wild type aspartyl-tRNA synthetase, amino acids 1-500); Homo sapiens [Bour 2009]
- 0.000123 mM for (3S)-3-amino-5-((((2R,3S,4R,5R)-5-(6-amino-9H-purin-9-yl)-3,4-dihydroxytetrahydrofuran-2-yl)oxy)(hydroxy)phosphoryl)-4-oxopentanoic acid; Escherichia coli [Bernier 2005]
- 0.00026 mM for 5'-O-[N-(L-aspartyl)sulfamoyl]adenosine (Plasmodium falciparum wild type aspartyl-tRNA synthetase, amino acids 49-626); Plasmodium falciparum [Bour 2009]
- 0.00028 mM for 5'-O-[N-(L-aspartyl)sulfamoyl]adenosine; Bos taurus [Messmer 2009]
- 0.00033 mM for L-aspartol-adenylate (Homo sapiens wild type aspartyl-tRNA synthetase, amino acids 1-500); Homo sapiens [Bour 2009]
- 0.00039 mM for 5'-O-[N-(L-aspartyl)sulfamoyl]adenosine; Homo sapiens [Messmer 2009]
- 0.0008 mM for L-aspartol-adenylate (Plasmodium falciparum wild type aspartyl-tRNA synthetase, amino acids 49-626); Plasmodium falciparum [Bour 2009]
- 0.0046 mM for L-aspartol-adenylate; Homo sapiens [Messmer 2009]
- 0.01 mM for L-aspartol-adenylate; Homo sapiens [Messmer 2009]
- 0.027 mM for L-aspartol-adenylate; Bos taurus [Messmer 2009]
- 0.041 mM for L-aspartol-adenylate; Pseudomonas aeruginosa [Messmer 2009]
- 0.045 mM for L-aspartol adenylate (pH 7.5, 37°C); Escherichia coli [Bernier 2005]
- 0.045 mM for L-aspartol-adenylate; Escherichia coli [Messmer 2009]
- 0.1 mM for NiCl2; Sus scrofa [Vellekamp 1983]
- 1 mM for CaCl2; Sus scrofa [Vellekamp 1983]
- 6000 mM for Li+ (ATP-diphosphate exchange); Vigna radiata var. radiata [Lea 1973]

IC50:
- 0.0499 mM for 1-[(5E)-5-[(2,4-dichlorophenyl)methylidene]-4-oxo-4,5-dihydro-1,3-thiazol-2-yl]piperidine-4-carboxamide (at pH 7.6 and 37°C); Mycobacterium tuberculosis [Gurcha 2014]
- 0.0591 mM for ethyl 1-[(5E)-5-[(4-chlorophenyl)methylidene]-4-oxo-4,5-dihydro-1,3-thiazol-2-yl]piperidine-4-carboxylate (at pH 7.6 and 37°C); Mycobacterium tuberculosis [Gurcha 2014]

KM:
- Km value of pure tRNA, transcript tRNA and unfractionated tRNAs of various origins with enzyme form AspRS1 and enzyme form AspRS2; Thermus thermophilus [Becker 1997]
- Km values of ATP-diphosphate exchange reaction and acylation of homodimers and heterodimers of AspRS molecules; Saccharomyces cerevisiae [Eriani 1993]
- kinetics, tRNAAsp mimics; Saccharomyces cerevisiae [Wolfson 1999]
- kinetics, thermodynamics of wild-type enzyme and mutant Q199E; Escherichia coli [Thompson 2007]
- ligand binding thermodynamics and kinetics, overview; Escherichia coli [Thompson 2006]
- ligand binding, kinetics and thermodynamics, wild-type and mutant enzymes, overview; Escherichia coli [Thompson 2008]
- very low kinetic effiency at 17°C; Thermus thermophilus [Briand 2000]
- 0.000013 mM for tRNAAsp (native enzyme); Homo sapiens [Escalante 1993]
- 0.000018 mM for tRNAAsp (Plasmodium falciparum wild type aspartyl-tRNA synthetase, amino acids 49-626); Plasmodium falciparum [Bour 2009]
- 0.00003 mM for tRNAAsp (pH 7.2, 70°C); Thermus thermophilus [Becker 2000]
- 0.000061 mM for tRNAAsp; Sus scrofa [Vellekamp 1983]
- 0.000063 mM for tRNAAsn (pH 7.2, 70°C); Thermus thermophilus [Becker 2000]
- 0.000073 mM for tRNAAsp (pH 7.2, 70°C); Thermus thermophilus [Becker 2000]
- 0.00013 mM for tRNAAsp (human mitochondrial tRNAAsp); Homo sapiens [Bonnefond 2005]
- 0.00013 mM for tRNAAsp (truncated enzyme); Homo sapiens [Escalante 1993]
- 0.00014 mM for tRNAAsp (recombinant wild-type enzyme, pH 7.2, 37°C); Thermus thermophilus [Charron 2003]
- 0.00015 mM for tRNAAsp (Escherichia coli native tRNAAsp); Homo sapiens [Bonnefond 2005]
- 0.00016 mM for tRNAAsp (Homo sapiens wild type aspartyl-tRNA synthetase, amino acids 1-500); Homo sapiens [Bour 2009]
- 0.0002 mM for tRNAAsn (recombinant wild-type enzyme, pH 7.2, 37°C); Thermus thermophilus [Charron 2003]
- 0.0002 mM for tRNAAsp (recombinant wild-type enzyme, pH 7.2, 37°C); Thermococcus kodakarensis [Charron 2003]
- 0.00027 mM for tRNAAsp; Saccharomyces cerevisiae [Gangloff 1973]
- 0.0004 mM for tRNAAsp; Escherichia coli [Akesson 1978]
- 0.0005 mM for tRNAAsp (aspartyl-tRNA synthetase as a component of the multisynthetase complex or recombinant native enzyme); Rattus norvegicus [Agou 1996]
- 0.0006 mM for tRNAAsp (tRNAAsp, , truncated enzymes AspRS-DELTAN36 and AspRS-DELTAN20); Rattus norvegicus [Agou 1996]
- 0.0006 mM for tRNAAsp (wild-type enzyme); Escherichia coli [Martin 1997]
- 0.00072 mM for tRNAAsp (pH 7.5, 37°C, recombinant wild-type enzyme); Homo sapiens [Scheper 2007]
- 0.00074 mM for tRNAAsp (pH 7.5, 37°C, recombinant mutant C152F); Homo sapiens [Scheper 2007]
- 0.0008 mM for tRNAAsp (recombinant enzyme, at pH 7.5 and 25°C); Escherichia coli [Neuenfeldt 2013]
- 0.0009 mM for tRNAAsn (recombinant mutant enzyme, pH 7.2, 37°C); Thermococcus kodakarensis [Charron 2003]
- 0.001 mM for tRNAAsp (recombinant mutant enzyme, pH 7.2, 37°C); Thermococcus kodakarensis [Charron 2003]
- 0.0011 mM for tRNAAsp (native enzyme, at pH 7.5 and 25°C); Homo sapiens [Neuenfeldt 2013]
- 0.0012 mM for tRNAAsp (pH 6.0, 60°C, mutant enzyme W26HK85P); Thermococcus kodakarensis [Feng 2003]
- 0.0012 mM for tRNAAsp (pH 6.0, 60°C, wild-type enzyme); Thermococcus kodakarensis [Feng 2003]
- 0.0012 mM for tRNAAsp (recombinant enzyme, at pH 7.5 and 25°C); Homo sapiens [Neuenfeldt 2013]
- 0.00128 mM for tRNAAsp (pH 7.5, 37°C, recombinant mutant Q184K); Homo sapiens [Scheper 2007]
- 0.0014 mM for tRNAAsp (pH 6.0, 60°C, wild-type enzyme); Thermococcus kodakarensis [Feng 2003]
- 0.0015 mM for L-aspartate; Homo sapiens [Messmer 2009]
- 0.0024 mM for tRNAAsp (Plasmodium falciparum aspartyl-tRNA synthetase, mutated RNA binding motif); Plasmodium falciparum [Bour 2009]
- 0.003 mM for Asp (37°C and 70°C, tRNA aminoacylation, enzyme form AspRS2); Thermus thermophilus [Becker 1997]
- 0.0031 mM for tRNAAsn (pH 6.0, 60°C, mutant enzyme K85P); Thermococcus kodakarensis [Feng 2003]
- 0.0031 mM for tRNAAsn (pH 6.0, 60°C, mutant enzyme W26H/K85P); Thermococcus kodakarensis [Feng 2003]
- 0.0034 mM for tRNAAsn (pH 7.2, 70°C); Thermus thermophilus [Becker 2000]
- 0.0045 mM for tRNAAsp (pH 6.0, 60°C, mutant enzyme W26H); Thermococcus kodakarensis [Feng 2003]
- 0.005 mM for L-aspartic acid (pH 7.2, 70°C); Thermus thermophilus [Becker 2000]
- 0.0062 mM for tRNAAsn (pH 6.0, 60°C, mutant enzyme W26H/K85P); Thermococcus kodakarensis [Feng 2003]
- 0.0062 mM for tRNAAsn (pH 6.0, 60°C, mutant enzyme W26HK85P); Thermococcus kodakarensis [Feng 2003]
- 0.009 mM for Asp (37°C, tRNA aminoacylation, enzyme form AspRS1); Thermus thermophilus [Becker 1997]
- 0.0091 mM for tRNAAsn (pH 6.0, 60°C, mutant enzyme K85P); Thermococcus kodakarensis [Feng 2003]
- 0.0091 mM for tRNAAsn (pH 6.0, 60°C, mutant enzyme W26H); Thermococcus kodakarensis [Feng 2003]
- 0.011 mM for tRNAAsp (pH 6.0, 60°C, mutant enzyme K85P); Thermococcus kodakarensis [Feng 2003]
- 0.016 mM for L-aspartate (Homo sapiens wild type aspartyl-tRNA synthetase, amino acids 1-500); Homo sapiens [Bour 2009]
- 0.018 mM for tRNAAsp; Saccharomyces cerevisiae [Ryckelynck 2008]
- 0.023 mM for ATP; Saccharomyces cerevisiae [Gangloff 1973]
- 0.024 mM for L-aspartate; Homo sapiens [Messmer 2009]
- 0.029 mM for Asp (truncated enzyme); Homo sapiens [Escalante 1993]
- 0.03 mM for Asp (37°C, ATP-diphosphate exchange, and 70°C, tRNAaminoacylation, enzyme form AspRS1); Thermus thermophilus [Becker 1997]
- 0.03 mM for aspartic acid (pH 7.2, 70°C); Thermus thermophilus [Becker 2000]
- 0.033 mM for ATP (pH 7.2, 70°C); Thermus thermophilus [Becker 2000]
- 0.037 mM for L-aspartate; Bos taurus [Messmer 2009]
- 0.04 mM for ATP (wild-type enzyme); Saccharomyces cerevisiae [Eriani 1991]
- 0.05 mM for Asp; Escherichia coli [Akesson 1978]
- 0.05 mM for ATP; Escherichia coli [Akesson 1978]
- 0.05 mM for ATP (pH 7.5, 37°C, aminoacylation of tRNAAsp(QUC), mutant enzyme E93K); Escherichia coli [Martin 2004]
- 0.06 mM for Asp (wild-type enzyme); Escherichia coli [Martin 1997]
- 0.062 mM for Asp (37°C, ATP-diphosphate exchange, enzyme form AspRS2); Thermus thermophilus [Becker 1997]
- 0.067 mM for Asp; Sus scrofa [Vellekamp 1983]
- 0.08 mM for tRNAAsp (pH 7.8, 28°C); Escherichia coli [Brevet 2003]
- 0.09 mM for ATP (wild-type enzyme); Escherichia coli [Martin 1997]
- 0.09 mM for L-aspartate; Escherichia coli [Messmer 2009]
- 0.091 mM for ATP (pH 7.5, 37°C, aminoacylation of tRNAAsp(QUC), wild-type enzyme); Escherichia coli [Martin 2004]
- 0.092 mM for ATP (pH 7.5, 37°C, aminoacylation of tRNAAsp(QUC), mutant enzyme L30F); Escherichia coli [Martin 2004]
- 0.1 mM for Asp (70°C, ATP-diphosphate exchange by enzyme form AspRS1, and tRNA aminoacylation by enzyme form AspRS2); Thermus thermophilus [Becker 1997]
- 0.1 mM for ATP (pH 7.5, 37°C, aminoacylation of tRNAAsp(QUC), mutant enzyme E118K); Escherichia coli [Martin 2004]
- 0.1 mM for L-aspartate; Pseudomonas aeruginosa [Messmer 2009]
- 0.12 mM for ATP (37°C, tRNA aminoacylation, enzyme form AspRS1); Thermus thermophilus [Becker 1997]
- 0.14 mM for ATP (Plasmodium falciparum wild type aspartyl-tRNA synthetase, amino acids 49-626); Plasmodium falciparum [Bour 2009]
- 0.21 mM for L-aspartate (Plasmodium falciparum wild type aspartyl-tRNA synthetase, amino acids 49-626); Plasmodium falciparum [Bour 2009]
- 0.25 mM for ATP (70°C, ATP-diphosphate exchange, enzyme form AspRS1); Thermus thermophilus [Becker 1997]
- 0.26 mM for ATP; Sus scrofa [Vellekamp 1983]
- 0.28 mM for ATP (70°C, tRNA aminoacylation, enzyme form AspRS1); Thermus thermophilus [Becker 1997]
- 0.28 mM for ATP (pH 7.2, 70°C); Thermus thermophilus [Becker 2000]
- 0.302 mM for Asp (native enzyme); Homo sapiens [Escalante 1993]
- 0.32 mM for L-Asp; Escherichia coli [Thompson 2007]
- 0.37 mM for ATP (37°C, ATP-diphosphate exchange, enzyme form AspRS1); Thermus thermophilus [Becker 1997]
- 0.4 mM for Asp (wild-type); Saccharomyces cerevisiae [Eriani 1991]
- 0.515 mM for ATP (Homo sapiens wild type aspartyl-tRNA synthetase, amino acids 1-500); Homo sapiens [Bour 2009]
- 0.9 mM for ATP; Lactiplantibacillus plantarum [Norton 1963]
- 1.11 mM for ATP (pH 7.5, 37°C, aminoacylation of tRNAAsp(QUC), mutant enzyme A471T); Escherichia coli [Martin 2004]
- 1.2 mM for aspartate (pH 7.5, 37°C, aminoacylation of tRNAAsp(QUC), mutant enzyme E118K); Escherichia coli [Martin 2004]
- 1.3 mM for aspartate (pH 7.5, 37°C, aminoacylation of tRNAAsp(QUC), mutant enzyme A471T); Escherichia coli [Martin 2004]
- 1.3 mM for aspartate (pH 7.5, 37°C, aminoacylation of tRNAAsp(QUC), wild-type enzyme); Escherichia coli [Martin 2004]
- 1.3 mM for tRNAAspA73 (pH 7.8, 28°C); Escherichia coli [Brevet 2003]
- 1.4 mM for aspartate (pH 7.5, 37°C, aminoacylation of tRNAAsp(QUC), mutant enzyme E93K); Escherichia coli [Martin 2004]
- 1.4 mM for aspartate (pH 7.5, 37°C, aminoacylation of tRNAAsp(QUC), mutant enzyme L30F); Escherichia coli [Martin 2004]
- 2.2 mM for Asp; Saccharomyces cerevisiae [Gangloff 1973]
- 24 mM for threo-3-hydroxyaspartic acid (ATP-diphosphate exchange); Vigna radiata var. radiata [Lea 1973]
- 4.6 mM for Asp (ATP-diphosphate exchange); Vigna radiata var. radiata [Lea 1973]
- 8 mM for 2-aminomalonic acid (ATP-diphosphate exchange); Vigna radiata var. radiata [Lea 1973]

kcat:
- activity of tRNAAsp mimics; Saccharomyces cerevisiae [Wolfson 1999]
- 0.00016 s-1 for tRNAAsp (pH 7.5, 37°C, recombinant mutant Q184K); Homo sapiens [Scheper 2007]
- 0.0008 s-1 for tRNAAsn (recombinant mutant enzyme, pH 7.2, 37°C); Thermococcus kodakarensis [Charron 2003]
- 0.0016 s-1 for tRNAAsp (pH 7.5, 37°C, recombinant mutant C152F); Homo sapiens [Scheper 2007]
- 0.0029 s-1 for tRNAAspA73 (pH 7.8, 28°C); Escherichia coli [Brevet 2003]
- 0.004 s-1 for tRNAAsp (native enzyme, at pH 7.5 and 25°C); Homo sapiens [Neuenfeldt 2013]
- 0.0056 s-1 for tRNAAsn (recombinant wild-type enzyme, pH 7.2, 37°C); Thermus thermophilus [Charron 2003]
- 0.0083 s-1 for tRNAAsp (recombinant mutant enzyme, pH 7.2, 37°C); Thermococcus kodakarensis [Charron 2003]
- 0.009 s-1 for tRNAAsn (pH 6.0, 60°C, mutant enzyme K85P); Thermococcus kodakarensis [Feng 2003]
- 0.009 s-1 for tRNAAsn (pH 6.0, 60°C, mutant enzyme W26H/K85P); Thermococcus kodakarensis [Feng 2003]
- 0.01 s-1 for tRNAAsp (Plasmodium falciparum aspartyl-tRNA synthetase, mutated RNA binding motif); Plasmodium falciparum [Bour 2009]
- 0.0103 s-1 for tRNAAsp (recombinant enzyme, at pH 7.5 and 25°C); Homo sapiens [Neuenfeldt 2013]
- 0.0117 s-1 for tRNAAsp (recombinant wild-type enzyme, pH 7.2, 37°C); Thermococcus kodakarensis [Charron 2003]
- 0.026 s-1 for tRNAAsn (pH 6.0, 60°C, mutant enzyme K85P); Thermococcus kodakarensis [Feng 2003]
- 0.026 s-1 for tRNAAsn (pH 6.0, 60°C, mutant enzyme W26H); Thermococcus kodakarensis [Feng 2003]
- 0.027 s-1 for tRNAAsp (pH 7.5, 37°C, recombinant wild-type enzyme); Homo sapiens [Scheper 2007]
- 0.034 s-1 for tRNAAsp (pH 6.0, 60°C, mutant enzyme W26H/K85P); Thermococcus kodakarensis [Feng 2003]
- 0.034 s-1 for tRNAAsp (pH 6.0, 60°C, mutant enzyme W26HK85P); Thermococcus kodakarensis [Feng 2003]
- 0.037 s-1 for tRNAAsn (pH 6.0, 60°C, mutant enzyme W26H/K85P); Thermococcus kodakarensis [Feng 2003]
- 0.037 s-1 for tRNAAsn (pH 6.0, 60°C, mutant enzyme W26HK85P); Thermococcus kodakarensis [Feng 2003]
- 0.042 s-1 for tRNAAsp (recombinant wild-type enzyme, pH 7.2, 37°C); Thermus thermophilus [Charron 2003]
- 0.05 s-1 for tRNAAsp (pH 7.5, 37°C, aminoacylation of tRNAAsp(QUC), mutant enzyme E93K); Escherichia coli [Martin 2004]
- 0.061 s-1 for tRNAAsp (pH 6.0, 60°C, mutant enzyme K85P); Thermococcus kodakarensis [Feng 2003]
- 0.061 s-1 for tRNAAsp (pH 6.0, 60°C, wild-type enzyme); Thermococcus kodakarensis [Feng 2003]
- 0.092 s-1 for tRNAAsn (pH 7.2, 70°C); Thermus thermophilus [Becker 2000]
- 0.1 s-1 for tRNAAsp (human mitochondrial tRNAAsp); Homo sapiens [Bonnefond 2005]
- 0.116 s-1 for tRNAAsp (pH 6.0, 60°C, mutant enzyme W26H); Thermococcus kodakarensis [Feng 2003]
- 0.12 s-1 for tRNAAsn (pH 7.2, 70°C); Thermus thermophilus [Becker 2000]
- 0.133 s-1 for tRNAAsp (Escherichia coli native tRNAAsp); Homo sapiens [Bonnefond 2005]
- 0.2 s-1 for tRNAAsp (Plasmodium falciparum wild type aspartyl-tRNA synthetase, amino acids 49-626); Plasmodium falciparum [Bour 2009]
- 0.22 s-1 for tRNAAsp (Homo sapiens wild type aspartyl-tRNA synthetase, amino acids 1-500); Homo sapiens [Bour 2009]
- 0.23 s-1 for tRNAAsp (recombinant enzyme, at pH 7.5 and 25°C); Escherichia coli [Neuenfeldt 2013]
- 0.24 s-1 for tRNAAsp (pH 7.2, 70°C); Thermus thermophilus [Becker 2000]
- 0.55 s-1 for tRNAAsp (pH 7.8, 28°C); Escherichia coli [Brevet 2003]
- 12 s-1 for tRNAAsp (pH 7.5, 37°C, aminoacylation of tRNAAsp(QUC), mutant enzyme L30F); Escherichia coli [Martin 2004]
- 12 s-1 for tRNAAsp (pH 7.5, 37°C, aminoacylation of tRNAAsp(QUC), wild-type enzyme); Escherichia coli [Martin 2004]
- 16.9 s-1 for aspartyl-tRNA; Saccharomyces cerevisiae [Gangloff 1973]
- 18 s-1 for Asp (wild-type enzyme); Escherichia coli [Martin 1997]
- 2-8 s-1 for Asp (mutant enzyme); Escherichia coli [Martin 1997]
- 2.7 s-1 for tRNAAsp (pH 7.2, 70°C); Thermus thermophilus [Becker 2000]
- 5.9 s-1 for ATP (Plasmodium falciparum wild type aspartyl-tRNA synthetase, amino acids 49-626, ATP-diphosphate exchange); Plasmodium falciparum [Bour 2009]
- 6.7 s-1 for ATP (Homo sapiens wild type aspartyl-tRNA synthetase, amino acids 1-500, ATP-diphosphate exchange); Homo sapiens [Bour 2009]
- 79 s-1 for tRNAAsp (pH 7.5, 37°C, aminoacylation of tRNAAsp(QUC), mutant enzyme E118K); Escherichia coli [Martin 2004]
- 8 s-1 for tRNAAsp (pH 7.5, 37°C, aminoacylation of tRNAAsp(QUC), mutant enzyme A471T); Escherichia coli [Martin 2004]
- 8.5 s-1 for ATP (Plasmodium falciparum aspartyl-tRNA synthetase, mutated RNA binding motif, ATP-diphosphate exchange); Plasmodium falciparum [Bour 2009]
- 9.3 s-1 for tRNAAsp (wild-type enzyme, acylation activity, pH 7.5, 37°C); Saccharomyces cerevisiae [Eriani 1999]

kcat/KM:
- 2.9 mM-1 s-1 for tRNAAsn (pH 6.0, 60°C, mutant enzyme K85P); Thermococcus kodakarensis [Feng 2003]
- 2.9 mM-1 s-1 for tRNAAsn (pH 6.0, 60°C, mutant enzyme W26H); Thermococcus kodakarensis [Feng 2003]
- 26 mM-1 s-1 for tRNAAsp (pH 6.0, 60°C, mutant enzyme W26H); Thermococcus kodakarensis [Feng 2003]
- 28 mM-1 s-1 for tRNAAsp (pH 6.0, 60°C, mutant enzyme W26HK85P); Thermococcus kodakarensis [Feng 2003]
- 293 mM-1 s-1 for tRNAAsp (recombinant enzyme, at pH 7.5 and 25°C); Escherichia coli [Neuenfeldt 2013]
- 3.7 mM-1 s-1 for tRNAAsp (native enzyme, at pH 7.5 and 25°C); Homo sapiens [Neuenfeldt 2013]
- 45 mM-1 s-1 for tRNAAsp (pH 6.0, 60°C, wild-type enzyme); Thermococcus kodakarensis [Feng 2003]
- 5.8 mM-1 s-1 for tRNAAsp (pH 6.0, 60°C, mutant enzyme K85P); Thermococcus kodakarensis [Feng 2003]
- 6 mM-1 s-1 for tRNAAsn (pH 6.0, 60°C, mutant enzyme W26HK85P); Thermococcus kodakarensis [Feng 2003]
- 8.3 mM-1 s-1 for tRNAAsp (recombinant enzyme, at pH 7.5 and 25°C); Homo sapiens [Neuenfeldt 2013]

Specific activity:
- 100% aminoacylation of cytosolic tRNA, 4% aminoacylation of mitochondrial tRNA; Trypanosoma brucei [Charriere 2009]
- 100% aminoacylation of cytosolic tRNA, 90% aminoacylation of mitochondrial tRNA; Trypanosoma brucei [Charriere 2009]
- ATP-diphosphate exchange activity of wild-type and mutant enzymes in the presence of Asp or Asn, overview; Escherichia coli [Thompson 2008]
- activity of tRNAAsp mimics; Saccharomyces cerevisiae [Wolfson 1999]
- 0.00002 µmol/min/mg (native enzyme, cell extract, 37°C); Thermus thermophilus [Becker 2000]
- 0.000083 µmol/min/mg (native enzyme, cell extract, 37°C); Thermus thermophilus [Becker 2000]
- 0.017 µmol/min/mg (wild-type enzyme); Homo sapiens [Escalante 1993]
- 0.025 µmol/min/mg (recombinant wild-type enzyme); Homo sapiens [Scheper 2007]
- 0.0336 µmol/min/mg (purified recombinant enzyme, 37°C); Thermus thermophilus [Becker 2000]
- 0.034 µmol/min/mg (truncated enzyme); Homo sapiens [Escalante 1993]
- 0.0405 µmol/min/mg (enzyme form AspRS2); Thermus thermophilus [Becker 1997]
- 0.043 µmol/min/mg (recombinant enzyme, Escherichia coli DH5alpha cell extract, 37°C); Thermus thermophilus [Becker 2000]
- 0.0452 µmol/min/mg (enzyme form AspRS1); Thermus thermophilus [Becker 1997]
- 0.055 µmol/min/mg (recombinant enzyme, Escherichia coli BL21 cell extract, 37°C); Thermus thermophilus [Becker 2000]
- 0.063 µmol/min/mg (recombinant mutant D560V); Homo sapiens [Scheper 2007]
- 0.097 µmol/min/mg (recombinant mutant R263Q); Homo sapiens [Scheper 2007]
- 0.11 µmol/min/mg (65°C, pH is not specified in the publication); Thermococcus kodakarensis [Imanaka 1995]
- 0.11 µmol/min/mg (65°C, pH not specified in the publication); Thermococcus kodakarensis [Imanaka 1995]
- 0.12 µmol/min/mg (recombinant mutant L626V); Homo sapiens [Scheper 2007]
- 0.124 µmol/min/mg (recombinant enzyme, Escherichia coli BL21 cell extract, 37°C); Thermus thermophilus [Becker 2000]
- 0.15 µmol/min/mg (recombinant mutant Q184K); Homo sapiens [Scheper 2007]
- 0.155 µmol/min/mg (recombinant enzyme, Escherichia coli DH5alpha cell extract, 37°C); Thermus thermophilus [Becker 2000]
- 0.321 µmol/min/mg (purified recombinant enzyme, 37°C); Thermus thermophilus [Becker 2000]
- 0.326 µmol/min/mg; Vigna radiata var. radiata [Lea 1973]
- 0.395 µmol/min/mg; Rattus norvegicus [Agou 1996]
- 0.8 µmol/min/mg; Saccharomyces cerevisiae [Lorber 1983]
- 1.75 µmol/min/mg (recombinant mutant C152F); Homo sapiens [Scheper 2007]
- 10.9 µmol/min/mg (purified recombinant His6-tagged DRS-ubiquitin fusion enzyme); Homo sapiens [Guzzo 2007]
- 11.5 µmol/min/mg (purified recombinant biotin-tagged DRS-ubiquitin fusion enzyme); Homo sapiens [Guzzo 2007]
- 13.5 µmol/min/mg (purified recombinant His6-tagged DRS-small ubiquitin-like modifier fusion enzyme); Homo sapiens [Guzzo 2007]
- 17 µmol/min/mg (purified recombinant GST-tagged DRS enzyme); Homo sapiens [Guzzo 2007]
- 3.7 µmol/min/mg (purified recombinant His6-tagged DRS enzyme); Homo sapiens [Guzzo 2007]
- 9 µmol/min/mg; Saccharomyces cerevisiae [Drocourt 1980]

Function:
- malfunction (LBSL, i.e. leukoencephalopathy with brain stem and spinal cord involvement and lactate elevation, is a monogenic disease associated with a large variety of mutations affecting the human nuclear gene DARS2, encoding mt-AspRS, overview); Homo sapiens [Messmer 2011]
- malfunction (functional enzyme deficiency disrupts amino acid homeostasis, initiates eIF2a phosphorylation, inhibits translation, and influences chloroplast development under low temperature condition); Oryza sativa Japonica Group [Liu 2022]
- physiological function (the enzyme induces an anti-inflammatory effect in mice with T-cell transfer colitis by interacting with interleukin-8 receptors); Brugia malayi [Kron 2013]
- physiological function (the enzyme regulates the homeostasis of amino acid metabolism and chloroplast thylakoid development through modulation of processes during protein synthesis); Oryza sativa Japonica Group [Liu 2022]
- physiological function (the mitochondrial aspartyl-tRNA synthetase is a key enzyme for mitochondrial translation and is correlated with leukoencephalopathy); Homo sapiens [Messmer 2011]

Localisation:
- cytoplasm; Bos taurus, Saccharomyces cerevisiae, Homo sapiens, Brugia malayi [Walker 1983, Gasparini 1991, Eriani 1993, Messmer 2009, Bour 2009, Kron 2013]
- cytosol; Saccharomyces cerevisiae, Trypanosoma brucei, Plasmodium falciparum, Entamoeba histolytica, Homo sapiens, Oryza sativa Japonica Group [Ryckelynck 2008, Charriere 2009, Bour 2009, Merritt 2010, Kim 2013, Liu 2022]
- mitochondrion; Homo sapiens, Trypanosoma brucei, Mus musculus, Oryza sativa Japonica Group [Bonnefond 2005, Scheper 2007, Uluc 2008, Messmer 2009, Charriere 2009, Messmer 2011, van Berge 2013, Neuenfeldt 2013, Schwenzer 2014, Liu 2022]

Enzyme: EC 6.1.1.12: aspartate-tRNA ligase.

References:
[Walker 1983] Walker, E.J.; Treacy, G.B.; Jeffrey, P.D. Molecular weights of mitochondrial and cytoplasmic aminoacyl-tRNA synthetases of beef liver and their complexes (1983), Biochemistry, 22, 1934-1941.
[Martin 1997] Martin, F.; Sharples, G.J.; LLoyd, R.G.; Eiler, S.; Moras, D.; Gangloff, J.; Eriani, G. Characterization of a thermosensitive Escherichia coli aspartyl-tRNA synthetase mutant (1997), J. Bacteriol., 179, 3691-3696.
[Escalante 1993] Escalante, C.; Yang, D.C. Expression of human aspartyl-tRNA synthetase in Escherichia coli. Functional analysis of the N-terminal putative amphiphilic helix (1993), J. Biol. Chem., 268, 6014-6023.
[Eriani 1991] Eriani, G.; Prevost, G.; Kern, D.; Vincendon, P.; Dirheimer, G.; Gangloff, J. Cytoplasmic aspartyl-tRNA synthetase from Saccharomyces cerevisiae. Study of its functional organisation by deletion analysis (1991), Eur. J. Biochem., 200, 337-343.
[Agou 1996] Agou, F.; Waller, J.P.; Mirande, M. Expression of rat aspartyl-tRNA synthetase in Saccharomyces cerevisiae. Role of the NH2-terminal polypeptide extension on enzyme activity and stability (1996), J. Biol. Chem., 271, 29295-29303.
[Becker 1997] Becker, H.D.; Reinbolt, J.; Kreutzer, R.; Giege, R.; Kern, D. Existence of two distinct aspartyl-tRNA synthetases in Thermus thermophilus. Structural and biochemical properties of the two enzymes (1997), Biochemistry, 36, 8785-8797.
[Gasparini 1991] Gasparini, S.; Vincendon, P.; Eriani, G.; Gangloff, J.; Boulanger, Y.; Reinbolt, J.; Kern, D. Identification of structurally and functionally important histidine residues in cytoplasmic aspartyl-tRNA synthetase from Saccharomyces cerevisiae (1991), Biochemistry, 30, 4284-4289.
[Eriani 1993] Eriani, G.; Caravelli.J.; Martin, F.; Dirheimer, G.; Moras, D. Role of dimerization in yeast aspartyl-tRNA synthetase and importance of the class II invariant proline (1993), Proc. Natl. Acad. Sci. USA, 90, 10816-10820.
[Norton 1963] Norton, S.J.; Ravel, J.M.; Lee, C.; Shive, W. Purification and properties of the aspartyl ribonucleic acid synthetase of Lactobacillus arabinosus (1963), J. Biol. Chem., 238, 269-274.
[Lea 1973] Lea, P.J.; Fowden, L. Amino acid substrate specificity of asparaginyl-, aspartyl- and glutaminyl-tRNA synthetase isolated from higher plants (1973), Phytochemistry, 12, 1903-1916.
[Gangloff 1973] Gangloff, J; Dirheimer, G. Studies on aspartyl-tRNA synthetase from baker's yeast. I. Purification and properties of the enzyme (1973), Biochim. Biophys. Acta, 294, 263-272.
[Akesson 1978] Akesson, B.; Lundvik, L. Simultaneous purification and some properties of aspartate:tRNA ligase and seven other amino-acid:tRNA ligases from Escherichia coli (1978), Eur. J. Biochem., 83, 29-36.
[Drocourt 1980] Drocourt, J.L.; Gangloff, J.; Dirheimer, G.; Thang, M.N. Interaction of yeast arginyl-tRNA synthetase and aspartyl-tRNA synthetase with blue-dextran Sepharose: assignement of the blue-dextran binding site on the synthetase (1980), Biochem. Biophys. Res. Commun., 97, 787-793.
[Vellekamp 1983] Vellekamp, G.J.; Coyle, C.L.; Kull, F.J. Low molecular weight aspartyl-tRNA synthetase from porcine thyroid. Purification, characterization, and heterogeneity (1983), J. Biol. Chem., 258, 8195-8200.
[Lorber 1983] Lorber, B.; Kern, D.; Dietrich, A.; Gangloff, J.; Ebel, J.P.; Giege, R. Large scale purification and structural properties of yeast aspartyl-tRNA synthetase (1983), Biochem. Biophys. Res. Commun., 117, 259-267.
[Becker 2000] Becker, H.D.; Roy, H.; Moulinier, L.; Mazauric, M.H.; Keith, G.; Kern, D. Thermus thermophilus contains an eubacterial and an archaebacterial aspartyl-tRNA synthetase (2000), Biochemistry, 39, 3216-3230.
[Wolfson 1999] Wolfson, A.D.; Khvorova, A.M.; Sauter, C.; Florentz, C.; Giege, R. Mimics of yeast tRNAAsp and their recognition by aspartyl-tRNA synthetase (1999), Biochemistry, 38, 11926-11932.
[Charron 2003] Charron, C.; Roy, H.; Blaise, M.; Giege, R.; Kern, D. Non-discriminating and discriminating aspartyl-tRNA synthetases differ in the anticodon-binding domain (2003), EMBO J., 22, 1632-1643.
[Eriani 1999] Eriani, G.; Gangloff, J. Yeast aspartyl-tRNA synthetase residues interacting with tRNA(Asp) identity bases connectively contribute to tRNA(Asp) binding in the ground and transition-state complex and discriminate against non-cognate tRNAs (1999), J. Mol. Biol., 291, 761-773.
[Briand 2000] Briand, C.; Poterszman, A.; Eiler, S.; Webster, G.; Thierry, J.; Moras, D. An intermediate step in the recognition of tRNA(Asp) by aspartyl-tRNA synthetase (2000), J. Mol. Biol., 299, 1051-1060.
[Bonnefond 2005] Bonnefond, L.; Fender, A.; Rudinger-Thirion, J.; Giege, R.; Florentz, C.; Sissler, M. Toward the full set of human mitochondrial aminoacyl-tRNA synthetases: characterization of AspRS and TyrRS (2005), Biochemistry, 44, 4805-4816.
[Bernier 2005] Bernier, S.; Akochy, P.M.; Lapointe, J.; Chenevert, R. Synthesis and aminoacyl-tRNA synthetase inhibitory activity of aspartyl adenylate analogs (2005), Bioorg. Med. Chem., 13, 69-75.
[Brevet 2003] Brevet, A.; Chen, J.; Commans, S.; Lazennec, C.; Blanquet, S.; Plateau, P. Anticodon Recognition in Evolution: Switching tRNA specificity of an aminoacyl-tRNA synthetase by site-directed (2003), J. Biol. Chem., 278, 30927-30935.
[Martin 2004] Martin, F.; Barends, S.; Eriani, G. Single amino acid changes in AspRS reveal alternative routes for expanding its tRNA repertoire in vivo (2004), Nucleic Acids Res., 32, 4081-4089.
[Feng 2003] Feng, L.; Tumbula-Hansen, D.; Toogood, H.; Soll, D. Expanding tRNA recognition of a tRNA synthetase by a single amino acid change (2003), Proc. Natl. Acad. Sci. USA, 100, 5676-5681.
[Metlitskaya 2006] Metlitskaya, A.; Kazakov, T.; Kommer, A.; Pavlova, O.; Praetorius-Ibba, M.; Ibba, M.; Krasheninnikov, I.; Kolb, V.; Khmel, I.; Severinov, K. Aspartyl-tRNA synthetase is the target of peptide nucleotide antibiotic Microcin C (2006), J. Biol. Chem., 281, 18033-18042.
[Thompson 2006] Thompson, D.; Simonson, T. Molecular dynamics simulations show that bound Mg2+ contributes to amino acid and aminoacyl adenylate binding specificity in aspartyl-tRNA synthetase through long range electrostatic interactions (2006), J. Biol. Chem., 281, 23792-23803.
[Thompson 2007] Thompson, D.; Lazennec, C.; Plateau, P.; Simonson, T. Ammonium scanning in an enzyme active site. The chiral specificity of aspartyl-tRNA synthetase (2007), J. Biol. Chem., 282, 30856-30868.
[Scheper 2007] Scheper, G.C.; van der Klok, T.; van Andel, R.J.; van Berkel, C.G.; Sissler, M.; Smet, J.; Muravina, T.I.; Serkov, S.V.; Uziel, G.; Bugiani, M.; Schiffmann, R.; Kraegeloh-Mann, I.; Smeitink, J.A.; Florentz, C.; Van Coster, R.; Pronk, J.C.; van der Knaap, M.S. Mitochondrial aspartyl-tRNA synthetase deficiency causes leukoencephalopathy with brain stem and spinal cord involvement and lactate elevation (2007), Nat. Genet., 39, 534-539.
[Guzzo 2007] Guzzo, C.M.; Yang, D.C. Systematic analysis of fusion and affinity tags using human aspartyl-tRNA synthetase expressed in E. coli (2007), Protein Expr. Purif., 54, 166-175.
[Uluc 2008] Uluc, K.; Baskan, O.; Yildirim, K.A.; Ozsahin, S.; Koseoglu, M.; Isak, B.; Scheper, G.C.; Gunal, D.I.; van der Knaap, M.S. Leukoencephalopathy with brain stem and spinal cord involvement and high lactate: a genetically proven case with distinct MRI findings (2008), J. Neurol. Sci., 273, 118-122.
[Thompson 2008] Thompson, D.; Lazennec, C.; Plateau, P.; Simonson, T. Probing electrostatic interactions and ligand binding in aspartyl-tRNA synthetase through site-directed mutagenesis and computer simulations (2008), Proteins, 71, 1450-1460.
[Ryckelynck 2008] Ryckelynck, M.; A Paulus, C.; Frugier, M. Post-translational modifications guard yeast from misaspartylation (2008), Biochemistry, 47, 12476-12482.
[Messmer 2009] Messmer, M.; Blais, S.P.; Balg, C.; Chenevert, R.; Grenier, L.; Laguee, P.; Sauter, C.; Sissler, M.; Giege, R.; Lapointe, J.; Florentz, C. Peculiar inhibition of human mitochondrial aspartyl-tRNA synthetase by adenylate analogs (2009), Biochimie, 91, 596-603.
[Charriere 2009] Charriere, F.; ODonoghue, P.; Helgadottir, S.; Marechal-Drouard, L.; Cristodero, M.; Horn, E.K.; Soell, D.; Schneider, A. Dual targeting of a tRNAAsp requires two different aspartyl-tRNA synthetases in Trypanosoma brucei (2009), J. Biol. Chem., 284, 16210-16217.
[Bour 2009] Bour, T.; Akaddar, A.; Lorber, B.; Blais, S.; Balg, C.; Candolfi, E.; Frugier, M. Plasmodial aspartyl-tRNA synthetases and peculiarities in Plasmodium falciparum (2009), J. Biol. Chem., 284, 18893-18903.
[Merritt 2010] Merritt, E.A.; Arakaki, T.L.; Larson, E.T.; Kelley, A.; Mueller, N.; Napuli, A.J.; Zhang, L.; Deditta, G.; Luft, J.; Verlinde, C.L.; Fan, E.; Zucker, F.; Buckner, F.S.; Van Voorhis, W.C.; Hol, W.G. Crystal structure of the aspartyl-tRNA synthetase from Entamoeba histolytica (2010), Mol. Biochem. Parasitol., 169, 95-100.
[Messmer 2011] Messmer, M.; Florentz, C.; Schwenzer, H.; Scheper, G.C.; van der Knaap, M.S.; Marechal-Drouard, L.; Sissler, M. A human pathology-related mutation prevents import of an aminoacyl-tRNA synthetase into mitochondria (2011), Biochem. J., 433, 441-446.
[Imanaka 1995] Imanaka, T.; Lee, S.; Takagi, M.; Fujiwara, S. Aspartyl-tRNA synthetase of the hyperthermophilic archaeon Pyrococcus sp. KOD1 has a chimerical structure of eukaryotic and bacterial enzymes (1995), Gene, 164, 153-156.
[van Berge 2013] van Berge, L.; Kevenaar, J.; Polder, E.; Gaudry, A.; Florentz, C.; Sissler, M.; van der Knaap, M.S.; Scheper, G.C. Pathogenic mutations causing LBSL affect mitochondrial aspartyl-tRNA synthetase in diverse ways (2013), Biochem. J., 450, 345-350.
[Kron 2013] Kron, M.A.; Metwali, A.; Vodanovic-Jankovic, S.; Elliott, D. Nematode asparaginyl-tRNA synthetase resolves intestinal inflammation in mice with T-cell transfer colitis (2013), Clin. Vaccine Immunol., 20, 276-281.
[Neuenfeldt 2013] Neuenfeldt, A.; Lorber, B.; Ennifar, E.; Gaudry, A.; Sauter, C.; Sissler, M.; Florentz, C. Thermodynamic properties distinguish human mitochondrial aspartyl-tRNA synthetase from bacterial homolog with same 3D architecture (2013), Nucleic Acids Res., 41, 2698-2708.
[Kim 2013] Kim, K.R.; Park, S.H.; Kim, H.S.; Rhee, K.H.; Kim, B.G.; Kim, D.G.; Park, M.S.; Kim, H.J.; Kim, S.; Han, B.W. Crystal structure of human cytosolic aspartyl-tRNA synthetase, a component of multi-tRNA synthetase complex (2013), Proteins, 81, 1840-1846.
[Schwenzer 2014] Schwenzer, H.; Scheper, G.; Zorn, N.; Moulinier, L.; Gaudry, A.; Leize, E.; Martin, F.; Florentz, C.; Poch, O.; Sissler, M. Released selective pressure on a structural domain gives new insights on the functional relaxation of mitochondrial aspartyl-tRNA synthetase (2014), Biochimie, 100, 18-26 .
[Gurcha 2014] Gurcha, S.S.; Usha, V.; Cox, J.A.; Fuetterer, K.; Abrahams, K.A.; Bhatt, A.; Alderwick, L.J.; Reynolds, R.C.; Loman, N.J.; Nataraj, V.; Alemparte, C.; Barros, D.; Lloyd, A.J.; Ballell, L.; Hobrath, J.V.; Besra, G.S. Biochemical and structural characterization of mycobacterial aspartyl-tRNA synthetase AspS, a promising TB drug target (2014), PLoS ONE, 9, e113568 .
[Liu 2022] Liu, H.; Gong, X.; Deng, H.; Tan, J.; Sun, Y.; Wang, F.; Wu, W.; Zhou, Z.; Xu, R.; He, H.; Lo, C. The rice aspartyl-tRNA synthetase YLC3 regulates amino acid homeostasis and chloroplast development under low temperature (2022), Front. Plant Sci., 13, 847364.